(S)-lactic acid (Homo sapiens): relations recorded in HumanCyc
These relations were computed from reaction records, so a cited paper may support only one of the underlying steps.

(S)-lactic acid is produced from (R)-lactic acid; (S)-lactate [PMID 12024214, 15634722, 15917240].